EC 2.4.2.1: purine-nucleoside phosphorylase (BRENDA) (part 13 of 13)
Reaction: purine deoxyribonucleoside + phosphate = purine + 2-deoxy-alpha-D-ribose 1-phosphate

Skacel, J.; Djukic, S.; Baszczynski, O.; Kalcic, F.; Bilek, T.; Chalupsky, K.; Kozak, J.; Dvorakova, A.; Tloutova, E.; Kralova, Z.; midkova, M.; Voldrich, J.; Rumlova, M.; Pachl, P.; Brynda, J.; Vuckova, T.; Fabry, M.; Snael, J.; Pichova, I.; Rezacova, P.; Mertlikova-Kaiserova, H.; Janeba, Z. Design, synthesis, biological evaluation, and crystallographic study of novel purine nucleoside phosphorylase inhibitors (2023), J. Med. Chem., 66, 6652-6681.
Organisms: Homo sapiens, Mycobacterium tuberculosis, Mycobacterium tuberculosis H37Rv
IC50: 0.000004 mM for disodium [(Z)-2-[2-[(4-oxo-4,5-dihydro-3H-pyrrolo[3,2-d]pyrimidin-7-yl)sulfanyl]-5-[(propan-2-yl)oxy]phenyl]ethenyl]phosphonate (at pH 7.4 and 37°C) [Mycobacterium tuberculosis]; 0.000007 mM for disodium [(Z)-2-[5-methoxy-2-[(4-oxo-4,5-dihydro-3H-pyrrolo[3,2-d]pyrimidin-7-yl)sulfanyl]phenyl]ethenyl]phosphonate (at pH 7.4 and 37°C) [Mycobacterium tuberculosis]; 0.000012 mM for disodium [(Z)-2-[2-[(4-oxo-4,5-dihydro-3H-pyrrolo[3,2-d]pyrimidin-7-yl)sulfanyl]-6-(pentafluorophenoxy)phenyl]ethenyl]phosphonate (at pH 7.4 and 37°C) [Mycobacterium tuberculosis]; 0.000016 mM for disodium [(Z)-2-[2-[(4-oxo-4,5-dihydro-3H-pyrrolo[3,2-d]pyrimidin-7-yl)sulfanyl]-4-[(propan-2-yl)oxy]phenyl]ethenyl]phosphonate (at pH 7.4 and 37°C) [Mycobacterium tuberculosis]; 0.000019 mM for disodium [(Z)-2-[2-[(4-oxo-4,5-dihydro-3H-pyrrolo[3,2-d]pyrimidin-7-yl)sulfanyl]-6-[(propan-2-yl)oxy]phenyl]ethenyl]phosphonate (at pH 7.4 and 37°C) [Homo sapiens]; 0.000019 mM for disodium [(Z)-2-[2-methoxy-6-[(4-oxo-4,5-dihydro-3H-pyrrolo[3,2-d]pyrimidin-7-yl)sulfanyl]phenyl]ethenyl]phosphonate (at pH 7.4 and 37°C) [Mycobacterium tuberculosis]; 0.000019 mM for disodium [(Z)-2-[2-[(4-oxo-4,5-dihydro-3H-pyrrolo[3,2-d]pyrimidin-7-yl)sulfanyl]-6-[(pentafluorophenyl)methoxy]phenyl]ethenyl]phosphonate (at pH 7.4 and 37°C) [Mycobacterium tuberculosis]; 0.00002 mM for disodium ([4-fluoro-2-[(4-oxo-4,5-dihydro-3H-pyrrolo[3,2-d]pyrimidin-7-yl)sulfanyl]phenoxy]methyl)phosphonate (at pH 7.4 and 37°C) [Mycobacterium tuberculosis]; 0.000021 mM for disodium [(E)-2-[2-[(4-oxo-4,5-dihydro-3H-pyrrolo[3,2-d]pyrimidin-7-yl)sulfanyl]phenyl]ethenyl]phosphonate (at pH 7.4 and 37°C) [Homo sapiens]; 0.000022 mM for disodium ([2-[(4-oxo-4,5-dihydro-3H-pyrrolo[3,2-d]pyrimidin-7-yl)sulfanyl]phenoxy]methyl)phosphonate (at pH 7.4 and 37°C) [Homo sapiens]; 0.000025 mM for disodium [(E)-2-[2-[(4-oxo-4,5-dihydro-3H-pyrrolo[3,2-d]pyrimidin-7-yl)sulfanyl]phenyl]ethenyl]phosphonate (at pH 7.4 and 37°C) [Mycobacterium tuberculosis]; 0.000025 mM for disodium [([2-[(4-oxo-4,5-dihydro-3H-pyrrolo[3,2-d]pyrimidin-7-yl)sulfanyl]phenyl]methoxy)methyl]phosphonate (at pH 7.4 and 37°C) [Mycobacterium tuberculosis]; 0.000025 mM for disodium [(Z)-2-[2-[(4-oxo-4,5-dihydro-3H-pyrrolo[3,2-d]pyrimidin-7-yl)sulfanyl]-5-(pentafluorophenoxy)phenyl]ethenyl]phosphonate (at pH 7.4 and 37°C) [Mycobacterium tuberculosis]; 0.000026 mM for disodium [(Z)-2-[5-hydroxy-2-[(4-oxo-4,5-dihydro-3H-pyrrolo[3,2-d]pyrimidin-7-yl)sulfanyl]phenyl]ethenyl]phosphonate (at pH 7.4 and 37°C) [Mycobacterium tuberculosis]; 0.000028 mM for disodium [(Z)-2-[2-[(4-oxo-4,5-dihydro-3H-pyrrolo[3,2-d]pyrimidin-7-yl)sulfanyl]-4-[(pentafluorophenyl)methoxy]phenyl]ethenyl]phosphonate (at pH 7.4 and 37°C) [Mycobacterium tuberculosis]; 0.000029 mM for disodium [(Z)-2-[4-hydroxy-2-[(4-oxo-4,5-dihydro-3H-pyrrolo[3,2-d]pyrimidin-7-yl)sulfanyl]phenyl]ethenyl]phosphonate (at pH 7.4 and 37°C) [Homo sapiens]; 0.000029 mM for disodium [(Z)-2-[2-[(4-oxo-4,5-dihydro-3H-pyrrolo[3,2-d]pyrimidin-7-yl)sulfanyl]-4-(pentafluorophenoxy)phenyl]ethenyl]phosphonate (at pH 7.4 and 37°C) [Mycobacterium tuberculosis]; 0.00003 mM for disodium [(Z)-2-[5-bromo-2-[(4-oxo-4,5-dihydro-3H-pyrrolo[3,2-d]pyrimidin-7-yl)sulfanyl]phenyl]ethenyl]phosphonate (at pH 7.4 and 37°C) [Mycobacterium tuberculosis]; 0.000031 mM for disodium ([2-[(4-oxo-4,5-dihydro-3H-pyrrolo[3,2-d]pyrimidin-7-yl)sulfanyl]phenoxy]methyl)phosphonate (at pH 7.4 and 37°C) [Mycobacterium tuberculosis]; 0.000033 mM for disodium ([4-fluoro-2-[(4-oxo-4,5-dihydro-3H-pyrrolo[3,2-d]pyrimidin-7-yl)sulfanyl]phenoxy]methyl)phosphonate (at pH 7.4 and 37°C) [Homo sapiens]; 0.000033 mM for disodium [(Z)-2-[2-[(4-oxo-4,5-dihydro-3H-pyrrolo[3,2-d]pyrimidin-7-yl)sulfanyl]-6-[(propan-2-yl)oxy]phenyl]ethenyl]phosphonate (at pH 7.4 and 37°C) [Mycobacterium tuberculosis]; 0.000033 mM for disodium ([2-methoxy-6-[(4-oxo-4,5-dihydro-3H-pyrrolo[3,2-d]pyrimidin-7-yl)sulfanyl]phenoxy]methyl)phosphonate (at pH 7.4 and 37°C) [Mycobacterium tuberculosis]
IC50: 0.000035 mM for disodium [(Z)-2-[4-bromo-2-[(4-oxo-4,5-dihydro-3H-pyrrolo[3,2-d]pyrimidin-7-yl)sulfanyl]phenyl]ethenyl]phosphonate (at pH 7.4 and 37°C) [Homo sapiens]; 0.000036 mM for disodium [(Z)-2-[4-methoxy-2-[(4-oxo-4,5-dihydro-3H-pyrrolo[3,2-d]pyrimidin-7-yl)sulfanyl]phenyl]ethenyl]phosphonate (at pH 7.4 and 37°C) [Mycobacterium tuberculosis]; 0.000042 mM for forodesine (at pH 7.4 and 37°C) [Mycobacterium tuberculosis]; 0.000043 mM for disodium [(Z)-2-[2-[(4-oxo-4,5-dihydro-3H-pyrrolo[3,2-d]pyrimidin-7-yl)sulfanyl]-5-(pentafluorophenoxy)phenyl]ethenyl]phosphonate (at pH 7.4 and 37°C) [Homo sapiens]; 0.000048 mM for disodium [(Z)-2-[4-hydroxy-2-[(4-oxo-4,5-dihydro-3H-pyrrolo[3,2-d]pyrimidin-7-yl)sulfanyl]phenyl]ethenyl]phosphonate (at pH 7.4 and 37°C) [Mycobacterium tuberculosis]; 0.000049 mM for disodium [(Z)-2-[2-[(4-oxo-4,5-dihydro-3H-pyrrolo[3,2-d]pyrimidin-7-yl)sulfanyl]-6-[(pentafluorophenyl)methoxy]phenyl]ethenyl]phosphonate (at pH 7.4 and 37°C) [Homo sapiens]; 0.000052 mM for disodium [(Z)-2-[4-bromo-2-[(4-oxo-4,5-dihydro-3H-pyrrolo[3,2-d]pyrimidin-7-yl)sulfanyl]phenyl]ethenyl]phosphonate (at pH 7.4 and 37°C) [Mycobacterium tuberculosis]; 0.000054 mM for disodium [(Z)-2-[2-[(4-oxo-4,5-dihydro-3H-pyrrolo[3,2-d]pyrimidin-7-yl)sulfanyl]-6-(pentafluorophenoxy)phenyl]ethenyl]phosphonate (at pH 7.4 and 37°C) [Homo sapiens]; 0.000057 mM for forodesine (at pH 7.4 and 37°C) [Homo sapiens]; 0.000058 mM for disodium [(Z)-2-[2-methoxy-6-[(4-oxo-4,5-dihydro-3H-pyrrolo[3,2-d]pyrimidin-7-yl)sulfanyl]phenyl]ethenyl]phosphonate (at pH 7.4 and 37°C) [Homo sapiens]; 0.000071 mM for disodium [([2-[(4-oxo-4,5-dihydro-3H-pyrrolo[3,2-d]pyrimidin-7-yl)sulfanyl]phenyl]methoxy)methyl]phosphonate (at pH 7.4 and 37°C) [Homo sapiens]; 0.000081 mM for disodium [(Z)-2-[5-bromo-2-[(4-oxo-4,5-dihydro-3H-pyrrolo[3,2-d]pyrimidin-7-yl)sulfanyl]phenyl]ethenyl]phosphonate (at pH 7.4 and 37°C) [Homo sapiens]; 0.000097 mM for disodium ([2-[(4-oxo-4,5-dihydro-3H-pyrrolo[3,2-d]pyrimidin-7-yl)sulfanyl]phenyl]methyl)phosphonate (at pH 7.4 and 37°C) [Homo sapiens]; 0.000118 mM for disodium [(Z)-2-[2-[(4-oxo-4,5-dihydro-3H-pyrrolo[3,2-d]pyrimidin-7-yl)sulfanyl]-5-[(pentafluorophenyl)methoxy]phenyl]ethenyl]phosphonate (at pH 7.4 and 37°C) [Mycobacterium tuberculosis]; 0.000122 mM for disodium ([2-methoxy-6-[(4-oxo-4,5-dihydro-3H-pyrrolo[3,2-d]pyrimidin-7-yl)sulfanyl]phenoxy]methyl)phosphonate (at pH 7.4 and 37°C) [Homo sapiens]; 0.000134 mM for disodium [(Z)-2-[4-methoxy-2-[(4-oxo-4,5-dihydro-3H-pyrrolo[3,2-d]pyrimidin-7-yl)sulfanyl]phenyl]ethenyl]phosphonate (at pH 7.4 and 37°C) [Homo sapiens]; 0.000145 mM for disodium [(Z)-2-[2-hydroxy-6-[(4-oxo-4,5-dihydro-3H-pyrrolo[3,2-d]pyrimidin-7-yl)sulfanyl]phenyl]ethenyl]phosphonate (at pH 7.4 and 37°C) [Mycobacterium tuberculosis]; 0.000149 mM for disodium [(Z)-2-[5-hydroxy-2-[(4-oxo-4,5-dihydro-3H-pyrrolo[3,2-d]pyrimidin-7-yl)sulfanyl]phenyl]ethenyl]phosphonate (at pH 7.4 and 37°C) [Homo sapiens]; 0.000153 mM for disodium [(Z)-2-[5-methoxy-2-[(4-oxo-4,5-dihydro-3H-pyrrolo[3,2-d]pyrimidin-7-yl)sulfanyl]phenyl]ethenyl]phosphonate (at pH 7.4 and 37°C) [Homo sapiens]; 0.000166 mM for disodium (2-[2-[(4-oxo-4,5-dihydro-3H-pyrrolo[3,2-d]pyrimidin-7-yl)sulfanyl]ethoxy]ethyl)phosphonate (at pH 7.4 and 37°C) [Mycobacterium tuberculosis]; 0.000176 mM for disodium ([2-[(4-oxo-4,5-dihydro-3H-pyrrolo[3,2-d]pyrimidin-7-yl)sulfanyl]phenyl]methyl)phosphonate (at pH 7.4 and 37°C) [Mycobacterium tuberculosis]; 0.00018 mM for disodium [(Z)-2-[2-[(4-oxo-4,5-dihydro-3H-pyrrolo[3,2-d]pyrimidin-7-yl)sulfanyl]-5-[(propan-2-yl)oxy]phenyl]ethenyl]phosphonate (at pH 7.4 and 37°C) [Homo sapiens]; 0.000251 mM for disodium [(Z)-2-[2-[(4-oxo-4,5-dihydro-3H-pyrrolo[3,2-d]pyrimidin-7-yl)sulfanyl]-5-[(pentafluorophenyl)methoxy]phenyl]ethenyl]phosphonate (at pH 7.4 and 37°C) [Homo sapiens]; 0.000364 mM for 7-((2-hydroxyphenyl)thio)-3,5-dihydro-4H-pyrrolo[3,2-d]-pyrimidin-4-one (at pH 7.4 and 37°C) [Mycobacterium tuberculosis]; 0.000494 mM for disodium (2-[2-[(4-oxo-4,5-dihydro-3H-pyrrolo[3,2-d]pyrimidin-7-yl)sulfanyl]ethoxy]ethyl)phosphonate (at pH 7.4 and 37°C) [Homo sapiens]
IC50: 0.000644 mM for disodium ([2-[(4-oxo-4,5-dihydro-3H-pyrrolo[3,2-d]pyrimidin-7-yl)sulfanyl]ethoxy]methyl)phosphonate (at pH 7.4 and 37°C) [Mycobacterium tuberculosis]; 0.000709 mM for disodium [(Z)-2-[2-hydroxy-6-[(4-oxo-4,5-dihydro-3H-pyrrolo[3,2-d]pyrimidin-7-yl)sulfanyl]phenyl]ethenyl]phosphonate (at pH 7.4 and 37°C) [Homo sapiens]; 0.000787 mM for 7-((2-hydroxyphenyl)thio)-3,5-dihydro-4H-pyrrolo[3,2-d]-pyrimidin-4-one (at pH 7.4 and 37°C) [Homo sapiens]; 0.000831 mM for disodium [(Z)-2-[2-[(4-oxo-4,5-dihydro-3H-pyrrolo[3,2-d]pyrimidin-7-yl)sulfanyl]-4-[(pentafluorophenyl)methoxy]phenyl]ethenyl]phosphonate (at pH 7.4 and 37°C) [Homo sapiens]; 0.001038 mM for disodium [(Z)-2-[2-[(4-oxo-4,5-dihydro-3H-pyrrolo[3,2-d]pyrimidin-7-yl)sulfanyl]-4-[(propan-2-yl)oxy]phenyl]ethenyl]phosphonate (at pH 7.4 and 37°C) [Homo sapiens]; 0.001195 mM for disodium ([2-[(4-oxo-4,5-dihydro-3H-pyrrolo[3,2-d]pyrimidin-7-yl)sulfanyl]ethoxy]methyl)phosphonate (at pH 7.4 and 37°C) [Homo sapiens]; 0.001425 mM for 7-(phenylthio)-3,5-dihydro-4H-pyrrolo[3,2-d]pyrimidin-4-one (at pH 7.4 and 37°C) [Homo sapiens]; 0.00177 mM for disodium [(Z)-2-[2-[(4-oxo-4,5-dihydro-3H-pyrrolo[3,2-d]pyrimidin-7-yl)sulfanyl]-4-(pentafluorophenoxy)phenyl]ethenyl]phosphonate (at pH 7.4 and 37°C) [Homo sapiens]; 0.00273 mM for 7-((3-bromophenyl)thio)-3,5-dihydro-4H-pyrrolo[3,2-d]-pyrimidin-4-one (at pH 7.4 and 37°C) [Homo sapiens]; 0.004119 mM for 7-(((2-hydroxymethyl)phenyl)thio)-3,5-dihydro-4H-pyrrolo[3,2-d]pyrimidin-4-one (at pH 7.4 and 37°C) [Mycobacterium tuberculosis]; 0.005627 mM for disodium [3-[(4-oxo-4,5-dihydro-3H-pyrrolo[3,2-d]pyrimidin-7-yl)sulfanyl]phenyl]phosphonate (at pH 7.4 and 37°C) [Homo sapiens]; 0.006187 mM for 7-(phenylthio)-3,5-dihydro-4H-pyrrolo[3,2-d]pyrimidin-4-one (at pH 7.4 and 37°C) [Mycobacterium tuberculosis]; 0.01 mM for 7-((2-methylphenyl)thio)-3,5-dihydro-4H-pyrrolo[3,2-d]-pyrimidin-4-one (IC50 above 0.01 mM, at pH 7.4 and 37°C) [Homo sapiens]; 0.01 mM for 7-(((2-bromo)phenyl)thio)-3,5-dihydro-4H-pyrrolo[3,2-d]-pyrimidin-4-one (IC50 above 0.01 mM, at pH 7.4 and 37°C) [Homo sapiens]; 0.01 mM for 7-(((2-hydroxymethyl)phenyl)thio)-3,5-dihydro-4H-pyrrolo[3,2-d]pyrimidin-4-one (IC50 above 0.01 mM, at pH 7.4 and 37°C) [Homo sapiens]; 0.01 mM for propan-2-yl N-[([2-[(4-oxo-4,5-dihydro-3H-pyrrolo[3,2-d]pyrimidin-7-yl)sulfanyl]phenoxy]methyl)(phenoxy)phosphoryl]-L-alaninate (IC50 above 0.01 mM, at pH 7.4 and 37°C) [Homo sapiens, Mycobacterium tuberculosis]; 0.01 mM for propan-2-yl N-[([2-[(4-oxo-4,5-dihydro-3H-pyrrolo[3,2-d]pyrimidin-7-yl)sulfanyl]phenoxy]methyl)(phenoxy)phosphoryl]-L-phenylalaninate (IC50 above 0.01 mM, at pH 7.4 and 37°C) [Homo sapiens, Mycobacterium tuberculosis]; 0.01 mM for 7-((2-((bis(((S)-1-(isopropoxycarbonyl)ethyl)amino)phosphoryl)-methoxy)phenyl)thio)-3,5-dihydro-4H-pyrrolo[3,2-d]pyrimidin-4-one (IC50 above 0.01 mM, at pH 7.4 and 37°C) [Homo sapiens, Mycobacterium tuberculosis]; 0.01 mM for propan-2-yl N-[([2-[(4-oxo-4,5-dihydro-3H-pyrrolo[3,2-d]pyrimidin-7-yl)sulfanyl]phenoxy]methyl)([(2S)-1-oxo-1-[(propan-2-yl)oxy]propan-2-yl]amino)phosphoryl]-L-phenylalaninate (IC50 above 0.01 mM, at pH 7.4 and 37°C) [Homo sapiens, Mycobacterium tuberculosis]; 10 mM for disodium [3-[(4-oxo-4,5-dihydro-3H-pyrrolo[3,2-d]pyrimidin-7-yl)sulfanyl]phenyl]phosphonate (at pH 7.4 and 37°C) [Mycobacterium tuberculosis]
Source tissue: HeLa-S3 cell [Homo sapiens]; Hep-G2 cell [Homo sapiens]; HL-60 cell [Homo sapiens]; peripheral blood mononuclear cell (PBMC cell) [Homo sapiens]
Cloning: expressed in Escherichia coli [Homo sapiens, Mycobacterium tuberculosis]
Purification: Ni-NTA column chromatography [Homo sapiens, Mycobacterium tuberculosis]
Names used: PNP [Homo sapiens, Mycobacterium tuberculosis]; purine nucleoside phosphorylase [Homo sapiens, Mycobacterium tuberculosis]